FAM50B
Organism: Homo sapiens
Identifier: Q9Y247
Protein name: Protein FAM50B

Regulation collected from pathway and interaction resources:
- AR (Androgen receptor) regulates transcription of FAM50B [HTRIdb; PMID 20610535]
- Binding partners, no direction known: CCDC85B [HPRD, SPIKE; PMID 16189514]; KPNA3 [HPRD, SPIKE; PMID 16189514, 16713569]; LDOC1 [HuRI, IntAct, SPIKE; PMID 19060904, 31515488, 32296183]

Intercellular roles and location: intracellular